Organism: Homo sapiens

Complexes listed under this subunit:
[this subunit] x2 [PDB; PDB:8r8v, PDB:8r8u, PDB:8sml, PDB:8smk]

Subunit: PADI4